alpha-D-ribose 1-methylphosphonate 5-triphosphate synthase subunit PhnH
KEGG ortholog K06165
Symbol: phnH
EC: 2.7.8.37

Reactions catalysed
* ATP + Methylphosphonate <=> alpha-D-Ribose 1-methylphosphonate 5-triphosphate + Adenine (R10185)

Pathways
* Phosphonate and phosphinate metabolism (map00440)
* Metabolic pathways (map01100)

Functional classification
* Enzymes > 2. Transferases > 2.7  Transferring phosphorus-containing groups > 2.7.8  Transferases for other substituted phosphate groups > 2.7.8.37  alpha-D-ribose 1-methylphosphonate 5-triphosphate synthase

Genes in model organisms
* Escherichia coli K-12 MG1655: phnH
* Pseudomonas aeruginosa PAO1: PA3379

Cross-references
* COG: COG3625
* GO: 0061693

References
* Kamat SS et al. Intermediates in the transformation of phosphonates to phosphate by bacteria. Nature 480:570-3 (2011) doi:10.1038/nature10622
